Reaction: H+ + NADPH + H2O2 <-> 2 H2O + NADP+ (SABIO-RK)

Enterococcus faecalis: NADH peroxidase (EC 1.11.1.1), npr (P37062). Source: Kinetic mechanism and nucleotide specificity of NADH peroxidase (PMID 3124762).
  NADPH + H+ + H2O2 => NADP+ + H2O; rate law Michaelis-Menten; pH 7.5, 25 °C; Vmax 1.467e-05 mol s^-1 g^-1, Km(NADPH) 0.000988 M, concentration(H2O2) 0.001 M
  H2O2 + H+ + NADPH => NADP+ + H2O; inhibited by NAD+; rate law Competitive inhibition; pH 7.5, 25 °C; Vmax 1.833e-06 mol s^-1 g^-1, concentration(NADPH) 0.0001 to 0.001 M, concentration(NAD+) 0 to 0.002 M, Km(NADPH) 0.000988 M, Ki(NAD+) 0.000535 M